AMP biosynthesis via salvage pathway in Thermococcus kodakarensis (strain ATCC BAA-918 / JCM 12380 / KOD1) (Pyrococcus kodakaraensis (strain KOD1))

Class: Purine metabolism

Sub-pathway: AMP from ADP
Step 1 of 1: Adenylate kinase, gene adk (TK0812), UniProt Q5JH68, EC 2.7.4.3
  AMP + ATP = 2 ADP [RHEA:12973]
  Location: Cytoplasm
  Function: Catalyzes the reversible transfer of the terminal phosphate group between ATP and AMP. Plays an important role in cellular energy homeostasis and in adenine nucleotide metabolism.
  Evidence for the pathway: by sequence model
